SynGO synapse annotation of Rpl32
GO-CAM causal activity model. Organism: Mus musculus.
Rationale: 18/5/2018 Pim rule: NAS_CPLX_1 rationale: Ribosomes are present in the axonal compartment (Fig.1, RL22 used as marker protein using the RiboTag mouse line; electron and fluorescence microscopy) and protein translation is shown to occur in this compartment (PMID:27321671). RL32 is a generally accepted constituent of the ribosome. No functions of RL32 are known independent from the ribosomal complex. Inference to term "translation (GO:0006412)" occurs_in "presynapse (GO:0098793)" is trivial. C_ref CC: SynGO ID #1681 ("presynaptic ribosome") P_inf CC: SynGO ID #3166 P_inf CC additional: - Bayes et al.(2012), PMID:23071613, TableS1, prep:psd - Distler et al.(2014), PMID:25211037, Table S1, prep:synapse Complex membership: RL32 protein is a fixed member of the 60S ribosomal subunit complex. - Shown in crystal structure (PMID:28138070, see Fig.1, name: el32) - GO annotations to "structural constituent of ribosome (GO:0003735)" (ISO and IEA). Experimental description: "In-depth protein profiling of the postsynaptic density from mouse hippocampus using data-independent acquisition proteomics."
Gene products: Rpl32

Annotated activities:
1. activity of Rpl32 [PMID 25211037]
   part of: translation at presynapse [PMID 25211037]